fatty acid elongation -- saturated (MetaCyc pathway)

11 reactions in ModelSEED biochemistry, ordered through shared intermediates.

1. NADP + (R)-3-Hydroxyacyl-[acyl-carrier protein] <=> NADPH + H+ + 3-Oxoacyl-[acyl-carrier protein]
  (3R)-3-Hydroxyacyl-[acyl-carrier-protein]:NADP+ oxidoreductase, rxn06237; EC 1.1.1.100
2. (R)-3-Hydroxyacyl-[acyl-carrier protein] <=> H2O + trans-2,3-Dehydroacyl-[acyl-carrier protein]
  3-Hydroxyacyl-[acyl-carrier protein] dehydratase, rxn17757; EC 4.2.1.-
3. Malonyl-acyl-carrierprotein- + Saturated-Fatty-Acyl-ACPs <=> CO2 + ACP + 3-Oxoacyl-[acyl-carrier protein]
  3-oxoacyl-[acyl-carrier protein] synthase, rxn17770; EC 2.3.1.41
4. Beta-3-hydroxybutyryl-ACPs <=> H2O + Crotonyl-ACPs
  beta-hydroxybutyryl acyl carrier protein dehydrase, rxn18935; EC 4.2.1.58
5. 3-Hydroxy-octanoyl-ACPs <=> H2O + (2E)-Octenoyl-[acp]
  (3R)-3-hydroxyoctanoyl-[acyl-carrier protein] hydro-lyase (oct-2-enoyl-[acyl-carrier protein]-forming), rxn18936; EC 4.2.1.59
6. NAD + Saturated-Fatty-Acyl-ACPs <=> NADH + H+ + trans-2,3-Dehydroacyl-[acyl-carrier protein]
  2,3,4-saturated-fatty-acid-[acp] reductase, rxn19651; EC 1.3.1.9, 1.3.1.M3
7. NADP + Saturated-Fatty-Acyl-ACPs <=> NADPH + H+ + trans-2,3-Dehydroacyl-[acyl-carrier protein]
  2,3,4-saturated fatty acyl-[ACP] dehydrogenase, rxn19653; EC 1.3.1.10, 1.3.1.104
8. NADP + R-3-hydroxy-cis-vaccenoyl-ACPs <=> NADPH + H+ + 3-oxo-cis-vaccenoyl-ACPs
  3-oxo-cis-vaccenoyl-[acyl-carrier protein] reductase, rxn25661; EC 1.1.1.100
9. R-3-hydroxy-cis-vaccenoyl-ACPs <=> H2O + a cis-vaccen-2-enoyl-[acp]
  3-hydroxy-cis-vaccenoyl-[acyl-carrier protein] dehydratase, rxn25662; EC 4.2.1.61
10. NADP + R-3-hydroxystearoyl-ACPs <=> NADPH + H+ + 3-Oxostearoyl-[acp]
  3-oxo-stearoyl-[acyl-carrier protein] reductase, rxn25718; EC 1.1.1.100
11. R-3-hydroxystearoyl-ACPs <=> H2O + (2E)-Octadecenoyl-[acp]
  3-hydroxystearoyl-[acyl-carrier protein] dehydratase, rxn25719; EC 4.2.1.59

Classes: Fatty Acid Biosynthesis; Fatty Acid and Lipid Biosynthesis

Contained in: superpathway of fatty acid biosynthesis I (E. coli)

Contains: triclosan resistance